Organism: Clostridium botulinum (strain Eklund 17B / Type B)

Member: D-alanine--D-alanine ligase, gene ddl (CLL_A3075), UniProt B2TPY4, EC 6.3.2.4
  2 D-alanine + ATP = D-alanyl-D-alanine + ADP + phosphate + H(+) [RHEA:11224]
  Cofactors: Mg(2+), Mn(2+)
  Location: Cytoplasm
  Function: Cell wall formation.
  Evidence for the pathway: by sequence model
Member: Phospho-N-acetylmuramoyl-pentapeptide-transferase, gene mraY (CLL_A2443), UniProt B2TS25, EC 2.7.8.13
  UDP-N-acetyl-alpha-D-muramoyl-L-alanyl-gamma-D-glutamyl-meso-2,6-diaminopimeloyl-D-alanyl-D-alanine + di-trans,octa-cis-undecaprenyl phosphate = di-trans,octa-cis-undecaprenyl diphospho-N-acetyl-alpha-D-muramoyl-L-alanyl-D-glutamyl-meso-2,6-diaminopimeloyl-D-alanyl-D-alanine + UMP [RHEA:28386]
  Cofactors: Mg(2+)
  Location: Cell membrane; Multi-pass membrane protein
  Function: Catalyzes the initial step of the lipid cycle reactions in the biosynthesis of the cell wall peptidoglycan: transfers peptidoglycan precursor phospho-MurNAc-pentapeptide from UDP-MurNAc-pentapeptide onto the lipid carrier undecaprenyl phosphate, yielding undecaprenyl-pyrophosphoryl-MurNAc-pentapeptide, known as lipid I.
  Evidence for the pathway: by sequence model
Member: UDP-N-acetylenolpyruvoylglucosamine reductase, gene murB (CLL_A3343), UniProt B2TQS2, EC 1.3.1.98
  UDP-N-acetyl-alpha-D-muramate + NADP(+) = UDP-N-acetyl-3-O-(1-carboxyvinyl)-alpha-D-glucosamine + NADPH + H(+) [RHEA:12248]
  Cofactors: FAD
  Location: Cytoplasm
  Evidence for the pathway: by sequence model
Member: UDP-N-acetylmuramate--L-alanine ligase, gene murC (CLL_A0145), UniProt B2TI04, EC 6.3.2.8
  UDP-N-acetyl-alpha-D-muramate + L-alanine + ATP = UDP-N-acetyl-alpha-D-muramoyl-L-alanine + ADP + phosphate + H(+) [RHEA:23372]
  Location: Cytoplasm
  Evidence for the pathway: by sequence model
Member: UDP-N-acetylmuramoylalanine--D-glutamate ligase, gene murD (CLL_A0183), UniProt B2TIC9, EC 6.3.2.9
  UDP-N-acetyl-alpha-D-muramoyl-L-alanine + D-glutamate + ATP = UDP-N-acetyl-alpha-D-muramoyl-L-alanyl-D-glutamate + ADP + phosphate + H(+) [RHEA:16429]
  Location: Cytoplasm
  Function: Cell wall formation. Catalyzes the addition of glutamate to the nucleotide precursor UDP-N-acetylmuramoyl-L-alanine (UMA).
  Evidence for the pathway: by sequence model
Member: UDP-N-acetylglucosamine--N-acetylmuramyl-(pentapeptide) pyrophosphoryl-undecaprenol N-acetylglucosamine transferase, gene murG (CLL_A0788), UniProt B2TLE0, EC 2.4.1.227
  di-trans,octa-cis-undecaprenyl diphospho-N-acetyl-alpha-D-muramoyl-L-alanyl-D-glutamyl-meso-2,6-diaminopimeloyl-D-alanyl-D-alanine + UDP-N-acetyl-alpha-D-glucosamine = di-trans,octa-cis-undecaprenyl diphospho-[N-acetyl-alpha-D-glucosaminyl-(1->4)]-N-acetyl-alpha-D-muramoyl-L-alanyl-D-glutamyl-meso-2,6-diaminopimeloyl-D-alanyl-D-alanine + UDP + H(+) [RHEA:31227]
  Location: Cell membrane; Peripheral membrane protein; Cytoplasmic side
  Evidence for the pathway: by sequence model
Member: Glutamate racemase, gene murI (CLL_A0074), UniProt B2THT3, EC 5.1.1.3
  L-glutamate = D-glutamate [RHEA:12813]
  Evidence for the pathway: by sequence model

Pathway: peptidoglycan biosynthesis (cell wall biogenesis) in Clostridium botulinum (strain Eklund 17B / Type B).
